MNXR206500: reaction in the MetaNetX namespace

Reaction: S-adenosyl-L-homocysteine (MNXM1102167) + Phosphatidyl-N-dimethylethanolamine (MNXM1563627) + 2 H(+) (MNXM1) = S-adenosyl-L-methionine (MNXM1363767) + Phosphatidyl-N-methylethanolamine (MNXM1563622)
Mass and charge balanced.
Compounds:
- S-adenosyl-L-homocysteine (MNXM1102167; chebi:57856), C14H20N6O5S, charge 0, SMILES NC1=NC=NC2=C1N=CN2[C@@H]1O[C@H](CSCC[C@H]([NH3+])C(=O)[O-])[C@@H](O)[C@H]1O
- Phosphatidyl-N-dimethylethanolamine (MNXM1563627; vmhM:C04308), C9H15NO8P*2, charge -1, SMILES [*]C(=O)OCC(COP(=O)([O-])OCCN(C)C)OC([*])=O
- H(+) (MNXM1; mnx:PROTON), H, charge 1, SMILES [H+]
- S-adenosyl-L-methionine (MNXM1363767; chebi:59789), C15H23N6O5S, charge 1, SMILES C[S+](CC[C@H]([NH3+])C(=O)[O-])C[C@H]1O[C@@H](N2C=NC3=C2N=CN=C3N)[C@H](O)[C@@H]1O
- Phosphatidyl-N-methylethanolamine (MNXM1563622; vmhM:C01241), C8H14NO8P*2, charge 0, SMILES [*]C(=O)OCC(COP(=O)(O)OCCNC)OC([*])=O

The same reaction in each source database:
- VMH RE0066C: S-Adenosyl-L-methionine + Phosphatidyl-N-methylethanolamine => 2 h + S-Adenosyl-L-homocysteine + Phosphatidyl-N-dimethylethanolamine
- VMH RE0066M: S-Adenosyl-L-methionine + Phosphatidyl-N-methylethanolamine => 2 h + S-Adenosyl-L-homocysteine + Phosphatidyl-N-dimethylethanolamine
- VMH RE0066R: S-Adenosyl-L-methionine + Phosphatidyl-N-methylethanolamine => S-Adenosyl-L-homocysteine + 2 h + Phosphatidyl-N-dimethylethanolamine
